SCG2: pathway-derived functional interactions
Reactome functional interaction network. Organism: Homo sapiens.

SCG2 acts on and is acted on by [activation, catalysis, same complex, shared input] FAM20C.
SCG2 is acted on by [activation] FAM20A.